Agmatine biosynthesis in Aeromonas hydrophila subsp. hydrophila (strain ATCC 7966 / DSM 30187 / BCRC 13018 / CCUG 14551 / JCM 1027 / KCTC 2358 / NCIMB 9240 / NCTC 8049)

Class: Amine and polyamine biosynthesis

Sub-pathway: agmatine from L-arginine
Step 1 of 1: Biosynthetic arginine decarboxylase, gene speA (AHA_1613), UniProt A0KIP8, EC 4.1.1.19
  L-arginine + H(+) = agmatine + CO2 [RHEA:17641]
  Cofactors: Mg(2+), pyridoxal 5'-phosphate
  Evidence for the pathway: by sequence model
